Pathway figure: External and intrinsic mechanisms to mediate immunotherapy resistance for CSCs in HCC
Paper: Immunotherapy for targeting cancer stem cells in hepatocellular carcinoma. Xiaomeng Dai, et al. Theranostics. 2021;11(7):3489-3501. PMC7847682, F1
Candidate Homo sapiens genes, from OCR of the figure and alias matching: NDUFA13, CTNNB1, APC, CCL20, CD47

Caption: The external and intrinsic mechanisms to mediate immunotherapy resistance for CSCs in HCC. External evasion mechanisms are mainly related to HBV/HCV infection, alcohol/nonalcoholic steatohepatitis, hypoxia stimulation, abnormal angiogenesis, and crosstalk between CSCs and immune cells. Intrinsic evasion mechanisms mainly include activation of the Wnt/β-Catenin signaling pathway and TGF-β signaling pathway, low-level expression of TAP and/or MHC molecules, and high-level expression of CD47 and PD-L1.
